triphenyl phosphate
Nilaparvata lugens, Comparative Toxicogenomics Database, MeSH C005445

Effects on cell and tissue processes:
- triphenyl phosphate results in increased response to insecticide, in Body Regions (PMID 32686884)
- [triphenyl phosphate results in increased response to insecticide] which results in increased susceptibility to Chlorpyrifos, in Body Regions (PMID 32686884)
- triphenyl phosphate results in increased response to toxic substance, in Body Regions (PMID 29054582)
- [triphenyl phosphate results in increased response to toxic substance] which results in increased susceptibility to Chlorpyrifos, in Body Regions (PMID 29054582)
